Organism: Homo sapiens
Source: CORUM
Cell line: SaOS2 cells
Purification: anti tag coimmunoprecipitation
Reference: PMID 20332113

Subunits (3):
- STK26 (serine/threonine kinase 26): Serine/threonine-protein kinase 26
- GOLGA2 (golgin A2): Golgin subfamily A member 2
- PDCD10 (programmed cell death 10): Programmed cell death protein 10

Complex: GOLGA2-PCDC10-STK26 complex
PDCD10 (CCM3) is located on the Golgi apparatus, forming a complex with proteins of the germinal center kinase III (GCKIII) family and GM130, a Golgi-resident protein. Cells depleted of PDCD10 show a disassembled Golgi apparatus.
Synonyms: CCM3-GCKIII-GM130 complex
Functions: Golgi apparatus; cell migration; maintenance of cell polarity; establishment of Golgi localization
Disease: Mutations in PDCD10 (CCM3) result in cerebral cavernous malformations, a major cause of cerebral hemorrhage.
